YNCQ0016W (SGD:S000007332)
GO-CAM causal activity model. Organism: Saccharomyces cerevisiae S288C.

Annotated activities:
- YNCQ0016W acts in mitochondrial translational elongation [curator inference: PMID 9023104]
- YNCQ0016W has triplet codon-amino acid adaptor activity [match to sequence model: PMID 9023104]
Other statements:
- YNCQ0016W (located in mitochondrion) [curator inference: PMID 9023104]